L-rhamnose metabolism in Pectobacterium atrosepticum (strain SCRI 1043 / ATCC BAA-672) (Erwinia carotovora subsp. atroseptica)

Class: Carbohydrate metabolism

Member: L-rhamnose mutarotase, gene rhaM (ECA0437), UniProt Q6DA26, EC 5.1.3.32
  alpha-L-rhamnose = beta-L-rhamnose [RHEA:25584]
  Location: Cytoplasm
  Evidence for the pathway: by sequence model
